Pathway figure: Nerve growth factor (NGF) signaling in breast cancer cells
Paper: Nerve Growth Factor in Cancer Cell Death and Survival. Niamh H. Molloy, et al. Cancers (Basel). 2011 Mar;3(1):510-530. PMC3756375, F2
Possible Homo sapiens genes, matched automatically to the figure's text: NGF, TRADD, BEX2

Caption: Nerve growth factor (NGF) signaling in breast cancer cells. NGF mediated autocrine signaling in breast cancer cells is carried out by two independent signaling pathways via TrkA and p75NTR. TrkA signals downstream to Ras/MAPK promoting proliferation of cells, as well as invasion and metastasis. p75NTRsignaling results in activation of the transcription factor NF-κB p50/p65 canonical pathway. The precise mechanism leading to NF-κB activation is not fully understood but is known to include TRADD and BEX2. This activation of NF-κB has been shown to be antagonized by the small peptide inhibitor SN-50. Activation of these pathways ultimately results in changes at transcriptional level. PI3K, Phosphatidylinositol-3-kinase; MAPK, Mitogen activated protein kinase; NF-κB, Nuclear factor-κB; IκB Inhibitor of κB; TRADD, Tumor necrosis factor receptor-associated death domain; BEX2, Brain expressed X-linked 2; DD, death domain; Ub, ubiquitin; P, Phosphate.
